# TNFSF8
Organism: Homo sapiens
Protein name: Tumor necrosis factor ligand superfamily member 8

Ligands in cell-cell communication lists:
TNFRSF8 (Tumor necrosis factor receptor superfamily member 8): listed by Baccin 2019 (via LIANA), HPMR (via LIANA), OmniPath ligrecextra; most lists have ligand and receptor the other way round; PMID 10768840, 8391931, 11754357
PSG4 (Pregnancy-specific beta-1-glycoprotein 4): listed by Cellinker (via LIANA), LIANA consensus